Ligand: aticaprant
Type: synthetic organic

Targets:
δ receptor [OPRD1] (antagonist; pKi 6.8; human; PMID 24071566)
κ receptor [OPRK1] (antagonist, selective; pKB 9.1; human; PMID 24071566)
κ receptor [OPRK1] (antagonist, selective; pKi 9.1; human; PMID 24071566)
μ receptor [OPRM1] (antagonist; pKi 7.6; human; PMID 24071566)